Possible Homo sapiens genes, matched automatically to the figure's text: SCAP, CD36, VCP, HMGCR
Possible Mus musculus genes, matched automatically to the figure's text: Scap, Cd36, Prot, fa, Vcp, Hmgcr

Caption: A. Fatty Acid (FA) detection mechanisms by GPR40 and 120 (left) and CD36 (right). These GPR family members are expressed in several cell types including entero-endocrine cells, taste buds and white adipocytes. In the enteroendocrine cells, binding to FAs occurs in the luminal side, and the signal is transduced via G protein, leading to the release of incretins into the circulation. In taste buds, they trigger the release of neurotransmitters; in white adipocytes, activation of GPR120 indirectly promotes glucose uptake. Binding of CD36 to free FAs in the oral taste buds triggers Ca++ release and neurotransmission; in enterocytes, it directly promotes FA uptake. B. Cholesterol sensing by SCAP. In the presence of cholesterol, the SCAP/SREBP complex binds the INSIG proteins at the endoplasmic reticulum (ER) membrane and remains anchored in the ER. When cholesterol is absent and SCAP/SREBP do not bind INSIG, the complex traffics to the Golgi where the cytoplasmic tail of SREBP gets released by proteolytic cleavage, and triggers a cholesterol synthesis transcriptional program at the nucleus, including the synthesis of HMG-CoA reductase (HMGCR). C. The enzyme HMGCR catalyzes a rate-limiting step in cholesterol synthesis, and is synthesized when cholesterol levels are low. HMGCR is embedded in the ER membrane and also has cytoplasmic domains, which include its catalytic activity. In the presence of abundant intermediate species in the cholesterol biosynthetic pathway, HMGCR interacts with the INSIG proteins, constitutively bound to an ubiquitination complex. This leads to HMGCR ubiquitination and degradation and halts the synthesis of cholesterol in a rapid regulatory mechanism, key to the anticipation of an imminent increase in cholesterol levels.
Paper: Nutrient Sensing Mechanisms and Pathways. Alejo Efeyan, et al. Nature. ;517(7534):302-310. PMC4313349, F1
Pathway figure: Nutrient Sensing Mechanisms and Pathways
